Ortholog: solute carrier organic anion transporter family, member 5A
KEGG ortholog K14356
Symbol: SLCO5A

Functional classification
  KEGG Orthology (KO) > Brite Hierarchies > Protein families: signaling and cellular processes > Transporters
  Transporters > Solute carrier family (SLC) > SLC21/ASLCO: Organic anion transporter

Genes in model organisms
  Homo sapiens (human): SLCO5A1
  Mus musculus (house mouse): Slco5a1
  Rattus norvegicus (rat): Slco5a1
  Danio rerio (zebrafish): 556735

Cross-references
  TC: 2.A.60.1

References
  Hagenbuch B and Meier PJ. Organic anion transporting polypeptides of the OATP/ SLC21 family: phylogenetic classification as OATP/ SLCO superfamily, new nomenclature and molecular/functional properties. Pflugers Arch 447:653-65 (2004) PMID:14579113
  Hagenbuch B and Meier PJ. The superfamily of organic anion transporting polypeptides. Biochim Biophys Acta 1609:1-18 (2003) PMID:12507753
